clorophene
Chrysemys picta, Comparative Toxicogenomics Database, MeSH C004660

Interactions in context:
- clorophene inhibits the reaction [[6-fluorotestosterone co-treated with Norgestrel] binds to and results in increased activity of AR protein] (PMID 33049310)
- clorophene binds to and results in increased activity of ESR1 protein (PMID 33049310)
- clorophene binds to and results in increased activity of THRA protein (PMID 33049310)
